ERC1: innate immunity interactions
Curated in InnateDB. Organism: Homo sapiens.

- ERC1 interacts with TLR9 (physical association). unspecified method, PMID 17353931